Possible Homo sapiens genes, matched automatically to the figure's text: WNT3A, WNT3, WNT5B, WNT2, WNT9A, WNT10A, EZH2, WNT2B, WNT7B, WNT9B, WNT1, WNT11, WNT10B, WNT6, WNT4, WNT8A, WNT8B, WNT5A, WNT7A, WNT16

Caption: miR-101 promotes the osteogenic differentiation of hBMSCs by targeting EZH2, which results in the activation of the Wnt/β-catenin signaling pathway.
Paper: MiR-101 Targets the EZH2/Wnt/β-Catenin the Pathway to Promote the Osteogenic Differentiation of Human Bone Marrow-Derived Mesenchymal Stem Cells. Hongrui Wang, et al. Sci Rep. 2016;6:36988. PMC5109541, F7
Pathway figure: MiR-101 Targets the EZH2/Wnt/Beta-Catenin the Pathway to Promote the Osteogenic Differentiation of Human Bone Marrow-Derived Mesenchymal Stem Cells
